C-C motif chemokine 2 (gene CCL2, UniProt P13500, HMDBP01869, locus 17q11.2-q12); also called HC11, MCAF, MCP-1, Monocyte chemoattractant protein 1, Monocyte chemotactic and activating factor, Monocyte chemotactic protein 1, Monocyte secretory protein JE, Small-inducible cytokine A2

Organism: Homo sapiens
Type: enzyme
Location: Secreted
General function: Involved in chemokine activity
Specific function: Chemotactic factor that attracts monocytes and basophils but not neutrophils or eosinophils. Augments monocyte anti-tumor activity. Has been implicated in the pathogenesis of diseases characterized by monocytic infiltrates, like psoriasis, rheumatoid arthritis or atherosclerosis. May be involved in the recruitment of monocytes into the arterial wall during the disease process of atherosclerosis
Domains: IL8 (PF00048)

Associated metabolites:
Simvastatin; Atorvastatin; Danazol; Mimosine (PMID 11936838, 15698514)

Gene Ontology:
Component: extracellular region
Function: chemokine activity; cytokine activity; protein binding; receptor binding; binding
Process: immune system process; immune response

References:
PMID 14702039, PMID 15489334, PMID 2923622, PMID 2513477, PMID 2465924, PMID 2518726, PMID 2357211, PMID 1661560, PMID 8107690, PMID 10918580, PMID 2648385, PMID 2322286, PMID 2071154, PMID 8195247, PMID 8627182, PMID 8898111, PMID 9792674, PMID 9837883, PMID 10587439, PMID 10529171, PMID 15033992, PMID 1857712, PMID 8639605, PMID 8989326, PMID 16352737